# KCND2 (potassium voltage-gated channel subfamily D member 2)

Organism: Homo sapiens
Source: PhosphoSitePlus regulatory sites

Modified sites with a known effect (2):
- S552 phosphorylation: VSGSHQGsIQELSTI | function: protein stabilization; intracellular localization | note: KCNIP4-mediated enhancement of channel surface expression | PMID 20045463
- K579 sumoylation: SRSSLNAkMEECVKL | process: endocytosis, inhibited | note: ~37?70% increase in channel surface expression and IA Gmax, 65 %reduction in ternary complexes internalization with KChIP2a and DPP10c | PMID 34795560

Protein type: Channel, potassium; Membrane protein, integral; Membrane protein, multi-pass
UniProt: Q9NZV8
